(2E,7Z)-hexadecadienoyl-CoA + H2O = (3R)-hydroxy-(7Z)-hexadecenoyl-CoA
Rhea reaction RHEA:86587

Left side:
- (2E,7Z)-hexadecadienoyl-CoA [(2E,7Z)-hexadecadienoyl-CoA(4−)]: CHEBI:87717; formula C37H58N7O17P3S, charge -4; SMILES CCCCCCCC/C=C\CCC/C=C/C(=O)SCCNC(=O)CCNC(=O)[C@H](O)C(C)(C)COP(=O)([O-])OP(=O)([O-])OC[C@H]1O[C@@H](n2cnc3c(N)ncnc32)[C@H](O)[C@@H]1OP(=O)([O-])[O-]
- H2O [water]: CHEBI:15377; formula H2O, charge 0; SMILES O
Right side:
- (3R)-hydroxy-(7Z)-hexadecenoyl-CoA [(3R,7Z)-hydroxyhexadec-7-enoyl-CoA(4−)]: CHEBI:235453; formula C37H60N7O18P3S, charge -4; SMILES CCCCCCCC/C=C\CCC[C@@H](O)CC(=O)SCCNC(=O)CCNC(=O)[C@H](O)C(C)(C)COP(=O)([O-])OP(=O)([O-])OC[C@H]1O[C@@H](n2cnc3c(N)ncnc32)[C@H](O)[C@@H]1OP(=O)([O-])[O-]
Reaction SMILES (left to right): CCCCCCCC/C=C\CCC/C=C/C(=O)SCCNC(=O)CCNC(=O)[C@H](O)C(C)(C)COP(=O)([O-])OP(=O)([O-])OC[C@H]1O[C@@H](N2C=NC3=C2N=CN=C3N)[C@H](O)[C@@H]1OP(=O)([O-])[O-].[H]O[H]>>CCCCCCCC/C=C\CCC[C@@H](O)CC(=O)SCCNC(=O)CCNC(=O)[C@H](O)C(C)(C)COP(=O)([O-])OP(=O)([O-])OC[C@H]1O[C@@H](N2C=NC3=C2N=CN=C3N)[C@H](O)[C@@H]1OP(=O)([O-])[O-]
Status: preliminary, chemically balanced.
Comment: Inferred from experimental evidence in parent RHEA:78931.
Specific form of: a long-chain (3R)-hydroxyacyl-CoA = a long-chain (2E)-enoyl-CoA + H2O (RHEA:78931)

Enzymes curated in Swiss-Prot (3 proteins, 3 organisms):
- Homo sapiens (Human): HSD17B4, Peroxisomal multifunctional enzyme type 2 (P51659; physiological direction left-to-right; curator inference; PMID:15060085)
- Mus musculus (Mouse): Hsd17b4, Peroxisomal multifunctional enzyme type 2 (P51660; physiological direction left-to-right; by similarity)
- Rattus norvegicus (Rat): Hsd17b4, Peroxisomal multifunctional enzyme type 2 (P97852; physiological direction left-to-right; by similarity)

Literature: PMID:35951481
